Curated chemical-gene interactions, Comparative Toxicogenomics Database
Organism: Homo sapiens

The compound results in increased activity of protein:
- CYP2B6, CYP3A4 (PMID 22310298)
- NR1I3 (PMID 28927721)

The compound results in increased expression of mRNA:
- CYP2B6, CYP3A4, NR1I3 (PMID 22310298)

The compound metabolite results in decreased activity of protein:
- ACHE (PMID 33844597)

The compound results in decreased activity of protein:
- ACHE (PMID 33844597)

Interactions in context:
- CYP2C19 protein results in increased oxidation of the compound (PMID 24016712)
- CYP2C9 protein results in increased oxidation of the compound (PMID 24016712)
- CYP3A4 protein results in increased metabolism of the compound (PMID 24016712)
- [CYP3A4 protein results in increased metabolism of the compound] which results in increased chemical synthesis of Carbofuran (PMID 24016712)

Compound: benfuracarb (MeSH C096128)
